EC 1.3.1.48: 13,14-dehydro-15-oxoprostaglandin 13-reductase (BRENDA) (part 1 of 2)
Synonyms: 15-hydroxyprostaglandin dehydrogenase, 15-keto-PG reductase, 15-ketoprostaglandin DELTA-13-reductase, 15-ketoprostaglandin DELTA13-reductase, 15-ketoprostaglandinDELTA13-reductase, 15-oxoprostaglandin 13-oxidase, 15-oxoprostaglandin 13-reductase, 15-oxoprostaglandin DELTA13-reductase, 15-oxoprostaglandin-DELTA13-reductase, 15-PGDH, Ad-PGR, bifunctional leukotriene B4 12-hydroxydehydrogenase/15-oxo-prostaglandin 13-reductase, bifunctional LTB4 12-hydroxydehydrogenase/15-oxo-prostaglandin 13-reductase, DELTA13-15-ketoprostaglandin reductase, leukotriene B4 12-hydroxydehydrogenase/15-ketoprostaglandin 13-reductase, leukotriene B4 dehydrogenase, leukotriene B4-12-hydroxydehydrogenase/15-oxo-prostaglandin 13-reductase, LTB4 12-HD/PGR, LTBDH/PGR, NAD(P)H-dependent alkenal/one oxidoreductase, PG reductase, PGR, PGR-2, PGR1, prostaglandin 13-reductase, prostaglandin DELTA13-reductase, prostaglandin reductase 1, reductase, 15-oxo-DELTA13-prostaglandin
MetaCyc pathways: C20 prostanoid biosynthesis; arachidonate metabolites biosynthesis; detoxification of reactive carbonyls in chloroplasts; di-homo-gamma-linolenate metabolites biosynthesis; icosapentaenoate metabolites biosynthesis
BRENDA pathways: arachidonic acid metabolism
KEGG pathways: Arachidonic acid metabolism

Protein:
- Bos taurus, Gallus gallus, Homo sapiens, Rattus norvegicus, Sus scrofa, Cavia porcellus [Hansen 1982, Jarabak 1982, Westbrook 1975, Hansen 1979, Westbrook 1978, Nikaido 1993, Kitamura 1993, Ensor 1998, Clish 2000, Yamamoto 2001, Dick 2001, Hori 2004, Hori 2006, Itoh 2008, Piao 2014]
- HPGD (P15428); Homo sapiens [Mesa 2015]
- PTGR1 (Q29073); Sus scrofa [Zhao 2010]
- Ptgr2 (Q8VDQ1); Mus musculus [Chou 2007]

Natural substrates and products:
- bifunctional enzyme capable of inactivating leukotriene B4 and 15-oxo-prostaglandins, enzyme plays a role in growth suppressive functions in lung cancer; Sus scrofa [Zhao 2010]
- essential enzyme for eicosanoid inactivation; Cavia porcellus [Hori 2004]
- 11alpha-hydroxy-9,15-dioxoprostanoate + NAD(P)+ -> (13E)-11alpha-hydroxy-9,15-dioxoprost-13-enoate + NAD(P)H + H+; Homo sapiens [Mesa 2015]
- 15-ketoprostaglandin E + NAD(P)H -> ? (second step in metabolism of E- and Falpha-type prostaglandins); Gallus gallus, Homo sapiens, Bos taurus [Hansen 1982]
- 15-oxoprostaglandin F1alpha + NAD(P)H -> ? (second step in metabolism of E- and Falpha-type prostaglandins); Gallus gallus, Homo sapiens, Bos taurus [Hansen 1982]
- prostaglandin E2 + NADP+ -> 15-ketoprostaglandin E2 + NADPH + H+; Homo sapiens [Piao 2014]

Substrates and products:
- PGR1, which catalyzes the NADPH-dependent reduction of the alpha,beta-double bond of aliphatic and aromatic aldehydes and ketones, and 15-keto-prostaglandins. PGR1 also shows low activity in the oxidation of leukotriene B4. The best substrates in terms of kcat/Km are 15-keto-prostaglandins, trans-3-nonen-2-one, and trans-2-decenal. Molecular docking simulations, role of Arg56 and Tyr245 in 15-keto-prostaglandin binding, overview; Homo sapiens [Mesa 2015]
- not active towards 6-keto-prostaglandin F1alpha, prostaglandin F2beta, 11beta-prostaglandin F2alpha, 13,14-dihydro-15-keto-prostaglandin D2, 13,14-dihydro-15-keto-prostaglandin E2, 13,14-dihydro-15-keto-PGF2alpha, and leukotriene B4; Mus musculus [Chou 2007]
- (13E)-11alpha-hydroxy-9,15-dioxoprost-13-enoate + NADPH + H+ -> 11alpha-hydroxy-9,15-dioxoprostanoate + NADP+; Homo sapiens [Mesa 2015]
- (5S,12R)-dihydroxy-(6E,8Z,10Z,14E)-eicosatetraenoic acid + NADH -> ? (15-keto-prostaglandin-13-reductase activity is 200fold higher than leukotrien B4-12hydroxydehydrogenase activity); Cavia porcellus [Yamamoto 2001]
- (5S,12R)-dihydroxy-(6E,8Z,10Z,14E)-eicosatetraenoic acid + NADH -> ? (trivial name leukotriene B4, enzyme exhibits a 15-ketoprostaglandin-13-reductase and a very low leukotriene B4 12-hydroxydehydrogenase activity); Sus scrofa [Ensor 1998]
- (5S,6R)-dihydroxy-15-oxo-(7E,9E,11Z,13E)-eicosatetraenoic acid + NADH -> 13,14-dihydro-(5S,6R)-dihydroxy-15-oxo-(7E,9E,11Z)-eicosatetraenoic acid + NAD+ (trivial name 15-oxo-lipoxin A4); Sus scrofa [Clish 2000]
- (5Z,13E)-11alpha-hydroxy-9,15-dioxoprost-5,13-dienoate + NAD(P)H -> (5Z)-11alpha-hydroxy-9,15-dioxoprost-5-enoate + NAD(P)+; Rattus norvegicus [Kitamura 1993, Dick 2001]
- (5Z,13E)-11alpha-hydroxy-9,15-dioxoprost-5,13-dienoate + NAD(P)H -> (5Z)-11alpha-hydroxy-9,15-dioxoprost-5-enoate + NAD(P)+ (no substrates: 15-hydroxyprostaglandins, progesterone, cortisone, orotic acid, fumaric acid); Homo sapiens [Westbrook 1975]
- (5Z,13E)-11alpha-hydroxy-9,15-dioxoprost-5,13-dienoate + NAD(P)H => (5Z)-11alpha-hydroxy-9,15-dioxoprost-5-enoate + NAD(P)+; Gallus gallus, Homo sapiens, Bos taurus, Sus scrofa [Hansen 1982, Ensor 1998]
- (5Z,13E)-11alpha-hydroxy-9,15-dioxoprost-5,13-dienoate + NAD(P)H => (5Z)-11alpha-hydroxy-9,15-dioxoprost-5-enoate + NAD(P)+ (55% of activity with 15-keto-prostaglandin E2); Homo sapiens [Westbrook 1978]
- (5Z,13E)-11alpha-hydroxy-9,15-dioxoprost-5,13-dienoate + NAD(P)H => (5Z)-11alpha-hydroxy-9,15-dioxoprost-5-enoate + NAD(P)+ (no substrate: prostaglandin E1); Bos taurus [Hansen 1979]
- (5Z,13E)-11alpha-hydroxy-9,15-dioxoprost-5,13-dienoate + NAD(P)H => (5Z)-11alpha-hydroxy-9,15-dioxoprost-5-enoate + NAD(P)+ (no substrates: 15-hydroxyprostaglandins, progesterone, cortisone, orotic acid, fumaric acid); Homo sapiens [Jarabak 1982]
- (Z)-3-[(5-methoxy-3-oxo-2(3H)-benzofuranylidene)-methyl]benzoic acid + NAD(P)H -> 3-[(5-methoxy-3-oxo-2,3-dihydro-1-benzofuran-2-yl)methyl]benzoic acid + NAD(P)+; Rattus norvegicus [Kitamura 1993]
- 1-(p-carboxyphenyl)-5-cyano-3-oxo-1-pentene + NAD(P)H -> 1-(p-carboxyphenyl)-5-cyano-3-oxo-pentane + NAD(P)+; Rattus norvegicus [Kitamura 1993]
- 11-hydroxy-9,15-dioxoprosta-5,13-dien-1-oic acid + NAD(P)H -> 11-hydroxy-9,15-dioxoprosta-5-en-1-oic acid + NAD(P)+; Bos taurus, Rattus norvegicus, Sus scrofa, Cavia porcellus [Nikaido 1993, Kitamura 1993, Ensor 1998, Yamamoto 2001]
- 11-hydroxy-9,15-dioxoprosta-5,13-dien-1-oic acid + NAD(P)H -> 11-hydroxy-9,15-dioxoprosta-5-en-1-oic acid + NAD(P)+ (i.e. 15-ketoprostaglandin E2); Homo sapiens, Bos taurus [Hansen 1982, Jarabak 1982, Westbrook 1975, Westbrook 1978]
- 11-hydroxy-9,15-dioxoprosta-5,13-dien-1-oic acid + NADPH -> 11-hydroxy-9,15-dioxoprosta-5-en-1-oic acid + NADP+; Rattus norvegicus [Itoh 2008]
- 15-ketoprostaglandin A1 + NAD(P)H -> ?; Homo sapiens [Jarabak 1982]
- 15-ketoprostaglandin A1 + NAD(P)H -> ? (108% of activity with 15-keto-prostaglandin E2); Homo sapiens [Westbrook 1978]
- 15-ketoprostaglandin B1 + NAD(P)H -> ?; Homo sapiens [Jarabak 1982]
- 15-ketoprostaglandin B1 + NAD(P)H -> ? (79% of activity with 15-keto-prostaglandin E2); Homo sapiens [Westbrook 1978]
- 15-ketoprostaglandin E + NAD(P)H -> ?; Bos taurus [Hansen 1979]
- 15-ketoprostaglandin E1 + NADH + H+ <=> 13,14-dihydro-15-keto-prostaglandin E1 + NAD+; Bos taurus, Homo sapiens [Hansen 1982, Jarabak 1982]
- 15-ketoprostaglandin E1 + NADH + H+ <=> 13,14-dihydro-15-ketoprostaglandin E1 + NAD+; Rattus norvegicus [Dick 2001]
- 15-ketoprostaglandin E1 + NADPH -> ?; Homo sapiens, Bos taurus, Sus scrofa, Mus musculus [Hansen 1982, Jarabak 1982, Westbrook 1978, Ensor 1998, Chou 2007]
- 15-ketoprostaglandin E1 + reduced nicotinamide hypoxanthine dinucleotide + H+ <=> 13,14-dihydro-15-keto-prostaglandin E1 + nicotinamide hypoxanthine dinucleotide; Homo sapiens [Jarabak 1982]
- 15-ketoprostaglandin E2 + NADH + H+ <=> 13,14-dihydro-15-ketoprostaglandin E2 + NAD+; Homo sapiens, Bos taurus, Cavia porcellus [Westbrook 1975, Hansen 1979, Ensor 1998, Yamamoto 2001]
- 15-ketoprostaglandin E2 + NADH + H+ <=> 13,14-dihydro-15-ketoprostaglandin E2 + NAD+ (100% activity); Homo sapiens [Westbrook 1978]
- 15-ketoprostaglandin E2 + NADPH + H+ -> 13,14-dihydro-15-keto-prostaglandin E2 + NADP+; Mus musculus [Chou 2007]
- 15-ketoprostaglandin E2 + NADPH -> ?; Rattus norvegicus [Itoh 2008]
- 15-ketoprostaglandin E2 + reduced nicotinamide hypoxanthine dinucleotide + H+ <=> 13,14-dihydro-15-ketoprostaglandin E2 + nicotinamide hypoxanthine dinucleotide (93% activity compared to NADH); Homo sapiens [Westbrook 1978]
- 15-ketoprostaglandin F1alpha + NAD(P)H -> ?; Bos taurus, Rattus norvegicus [Hansen 1982, Kitamura 1993]
- 15-ketoprostaglandin F1alpha + NADPH -> ?; Mus musculus [Chou 2007]
- 15-ketoprostaglandin F2alpha + NADPH -> ?; Homo sapiens, Rattus norvegicus, Mus musculus [Jarabak 1982, Westbrook 1978, Kitamura 1993, Chou 2007]
- 3-nonen-2-one + NADPH -> nonane-2-one + NADP+; Rattus norvegicus [Dick 2001]
- 3-penten-2-one + NADPH -> pentane-2-one + NADP+; Rattus norvegicus [Dick 2001]
- 4-hydroxy-2-hexenal + NADPH -> 4-hydroxyhexanal + NADP+; Rattus norvegicus [Dick 2001]
- 4-hydroxy-2-nonenal + NADPH -> 4-hydroxynonanal + NADP+; Rattus norvegicus [Dick 2001]
- 4-hydroxy-2-nonenal + NADPH -> ?; Rattus norvegicus [Itoh 2008]
- 6,15-diketo-prostaglandin F1alpha + NAD(P)H -> ?; Bos taurus [Hansen 1982]
- 9,11-dihydroxy-15-oxoprosta-5,13-dien-1-oic acid + NAD(P)H -> 9,11-dihydroxy-15-oxoprosta-5-en-1-oic aicd + NAD(P)+ (56% of activity with 15-keto-prostaglandin E2); Homo sapiens [Westbrook 1978]
- 9,11-dihydroxy-15-oxoprosta-5,13-dien-1-oic acid + NAD(P)H -> 9,11-dihydroxy-15-oxoprosta-5-en-1-oic aicd + NAD(P)+ (i.e. 15-ketoprostaglandin F2alpha); Homo sapiens [Jarabak 1982, Westbrook 1975, Westbrook 1978]
- acrolein + NADPH -> propanal + NADP+; Rattus norvegicus [Dick 2001]
- alpha-methylcinnamaldehyde + NADPH -> ?; Rattus norvegicus [Dick 2001]
- benzylidene acetone + NADPH -> ?; Rattus norvegicus [Itoh 2008]
- benzylidene acetonphenone + NADPH -> ?; Rattus norvegicus [Itoh 2008]
- beta-ionone + NAD(P)H -> ?; Rattus norvegicus [Kitamura 1993]
- chalcone + NADPH -> ?; Rattus norvegicus [Dick 2001]
- cinnamaldehyde + NADPH -> ?; Rattus norvegicus [Itoh 2008]
- cinnamoylthiophene + NADPH -> ?; Rattus norvegicus [Itoh 2008]
- curcumin + NAD(P)H -> ?; Rattus norvegicus [Kitamura 1993]
- ethylvinylketone + NADPH -> pentane-3-one + NADP+; Rattus norvegicus [Dick 2001]
- leukotriene B4 + NADPH -> ?; Sus scrofa, Rattus norvegicus [Ensor 1998, Itoh 2008]
- methyl vinyl ketone + NADPH -> ?; Rattus norvegicus [Itoh 2008]
- phenyl propenyl ketone + NADPH -> ?; Rattus norvegicus [Itoh 2008]
- trans,trans-2,4-nonadienal + NADPH + H+ <=> ?; Rattus norvegicus [Dick 2001]
- trans-2-(o-hydroxybenzylidene)acetophenone + NAD(P)H -> (o-hydroxybenzyl)acetophenone + NAD(P)+; Rattus norvegicus [Kitamura 1993]
- trans-2-benzylidenecyclohexan-2-one + NAD(P)H -> benzylcyclohexan-2-one + NAD(P)+; Rattus norvegicus [Kitamura 1993]
- trans-2-butenal + NAD(P)H -> butanal + NAD(P)+; Rattus norvegicus [Kitamura 1993, Dick 2001]
- trans-2-decenal + NADPH + H+ -> decanal + NADP+; Homo sapiens [Mesa 2015]
- trans-2-decenal + NADPH -> decanal + NADP+; Rattus norvegicus [Dick 2001]
- trans-2-dodecenal + NADPH -> dodecanal + NADP+; Rattus norvegicus [Dick 2001]
- trans-2-hexenal + NAD(P)H -> hexanal + NAD(P)+; Rattus norvegicus [Kitamura 1993, Dick 2001]
- trans-2-hexenal + NADPH -> ?; Rattus norvegicus [Itoh 2008]
- trans-2-nonenal + NADPH -> nonanal + NADP+; Rattus norvegicus [Dick 2001]
- trans-2-octenal + NADPH -> octanal + NADP+; Rattus norvegicus [Dick 2001]
- trans-2-pentenal + NADPH -> pentanal + NADP+; Rattus norvegicus [Dick 2001]
- trans-3-(2-furyl)acrolein + NAD(P)H -> 2-furylpropanal + NAD(P)+; Rattus norvegicus [Kitamura 1993]
- trans-3-nonen-2-one + NADPH + H+ -> ? + NADP+; Homo sapiens [Mesa 2015]
- trans-4-furyl-3-buten-2-one + NAD(P)H -> 4-furyl-butane-2-one + NAD(P)+; Rattus norvegicus [Kitamura 1993]
- trans-benzylideneacetone + NAD(P)H -> benzylacetone + NAD(P)+; Rattus norvegicus [Kitamura 1993, Dick 2001]
- trans-benzylideneacetophenone + NAD(P)H -> benzylacetophenone + NAD(P)+; Rattus norvegicus [Kitamura 1993]
- trans-cinnamaldehyde + NAD(P)H -> ?; Rattus norvegicus [Kitamura 1993, Dick 2001]
- trans-cinnamic acid ethyl ester + NAD(P)H -> ?; Rattus norvegicus [Kitamura 1993]
- trans-cinnamoyl thiophene + NAD(P)H -> ?; Rattus norvegicus [Kitamura 1993]
- trans-methylvinylketone + NAD(P)H -> butane-2-one + NAD(P)+; Rattus norvegicus [Kitamura 1993, Dick 2001]
- trans-phenyl-1-propenyl ketone + NAD(P)H -> phenylpropane-1-one + NAD+; Rattus norvegicus [Kitamura 1993]
- trans-trans-2,4-hexadienal + NAD(P)H -> ?; Rattus norvegicus [Kitamura 1993, Dick 2001]

Cofactors:
- NAD(P)H; Homo sapiens, Bos taurus, Sus scrofa [Hansen 1982, Jarabak 1982, Westbrook 1975, Westbrook 1978, Ensor 1998, Zhao 2010]
- NAD(P)H (3fold higher activity with NADPH compared to NADH); Sus scrofa [Ensor 1998]
- NAD(P)H (bovine lung: enzyme can use both NADPH and NADH); Bos taurus [Hansen 1982, Hansen 1979]
- NAD(P)H (enzyme from iris-ciliary body prefers NADPH); Bos taurus [Nikaido 1993]
- NAD(P)H (in crude extracts: NADH is 30% as effective as NADPH, in purified enzyme: NADH is 10% as effectic as NADPH); Rattus norvegicus [Kitamura 1993]
- NADH (human placenta: enzyme can use only NADH); Homo sapiens [Hansen 1982, Jarabak 1982, Westbrook 1975, Westbrook 1978]
- NADH (reduction of 15-oxo-lipoxin A4 to 13,14-dihydro lipoxin A4 depends on NADH); Sus scrofa [Clish 2000]
- NADP+; Homo sapiens [Piao 2014]
- NADPH; Mus musculus, Rattus norvegicus, Homo sapiens [Chou 2007, Itoh 2008, Mesa 2015]
- nicotinamide hypoxanthine dinucleotide; Homo sapiens [Jarabak 1982]

Metals and ions:
- the isozyme is zinc-independent; Homo sapiens [Mesa 2015]

Inhibitors (-):
- evaluation of non-steroidal anti-inflammatory drugs (NSAIDs) as enzyme potential inhibitors; Homo sapiens [Mesa 2015]
- finasteride has no inhibitory effect; Rattus norvegicus [Itoh 2008]
- thiazolidinediones as enzyme inhibitors. No inhibition by 5-(2-chloro-3-(1-cyclopropylethoxy)benzylidene)-1,3-thiazolidine-2,4-dione; Homo sapiens [Piao 2014]
- 13,14-dihydro-15-prostaglandin E2 (competitive product inhibition); Homo sapiens [Westbrook 1978]
- 15-keto prostaglandin F2alpha (43.06% residual activity at 0.1 mM); Rattus norvegicus [Itoh 2008]
- 5-(2-chloro-3-((4-methylcyclohexyl)methoxy)benzylidene)-1,3-thiazolidine-2,4-dione; Homo sapiens [Piao 2014]
- 5-(2-chloro-3-((5-oxo-5,6,7,8-tetrahydronaphthalen-1-yl)oxy)benzylidene)-1,3-thiazolidine-2,4-dione; Homo sapiens [Piao 2014]
- 5-(2-chloro-3-(1-cyclopropylethoxy)benzylidene)-1,3- thiazolidine-2,4-dione; Homo sapiens [Piao 2014]
- 5-(2-chloro-3-(2-(4-methyl-1,3-thiazolidin-5-yl)ethoxy)benzylidene)-1,3-thiazolidine-2,4-dione; Homo sapiens [Piao 2014]
- 5-(2-chloro-3-(2-(cyclohexyloxy)ethoxy)benzylidene)-1,3-thiazolidine-2,4-dione; Homo sapiens [Piao 2014]
- 5-(2-chloro-3-(2-(propan-2-yloxy)ethoxy)benzylidene)-1,3-thiazolidine-2,4-dione; Homo sapiens [Piao 2014]
- 5-(2-chloro-3-(2-(pyridin-2-yl)ethoxy)benzylidene)-1,3-thiazolidine-2,4-dione; Homo sapiens [Piao 2014]
- 5-(2-chloro-3-(2-cyclohexylethoxy)benzylidene)thiazolidine-2,4-dione; Homo sapiens [Piao 2014]
- 5-(2-chloro-3-(2-cyclopentylethoxy)benzylidene)-1,3-thiazolidine-2,4-dione; Homo sapiens [Piao 2014]
- 5-(2-chloro-3-(3-cyclohexylpropoxy)benzylidene)thiazolidine-2,4-dione; Homo sapiens [Piao 2014]
- 5-(2-chloro-3-(3-nitrophenoxy)benzylidene)-1,3-thiazolidine-2,4-dione; Homo sapiens [Piao 2014]
- 5-(2-chloro-3-(3-phenylpropoxy)benzylidene)thiazolidine-2,4-dione (the compound significantly increases the level of PGE2 in skin defects); Homo sapiens [Piao 2014]
- 5-(2-chloro-3-(4-cyclohexylbutoxy)benzylidene)thiazolidine-2,4-dione; Homo sapiens [Piao 2014]
- 5-(2-chloro-3-(4-nitrobenzyloxy)benzylidene)thiazolidine-2,4-dione; Homo sapiens [Piao 2014]
- 5-(2-chloro-3-(4-phenylbutoxy)benzylidene)thiazolidine-2,4-dione; Homo sapiens [Piao 2014]
- 5-(2-chloro-3-(cyclobutylmethoxy)benzylidene)-1,3-thiazolidine-2,4-dione; Homo sapiens [Piao 2014]
- 5-(2-chloro-3-(cyclohexylmethoxy)benzylidene)thiazolidine-2,4-dione; Homo sapiens [Piao 2014]
- 5-(2-chloro-3-(cyclohexyloxy)benzylidene)thiazolidine-2,4-dione; Homo sapiens [Piao 2014]
- 5-(2-chloro-3-(cyclopentylmethoxy)benzylidene)-1,3-thiazolidine-2,4-dione; Homo sapiens [Piao 2014]
- 5-(2-chloro-3-(cyclopentyloxy)benzylidene)-1,3-thiazolidine-2,4-dione; Homo sapiens [Piao 2014]
- 5-(2-chloro-3-phenethoxybenzylidene)thiazolidine-2,4-dione; Homo sapiens [Piao 2014]
- 5-(3-(benzyloxy)-2-chlorobenzylidene)thiazolidine-2,4-dione; Homo sapiens [Piao 2014]
- 5-(3-(bicyclo[2.2.1]hept-2-ylmethoxy)-2-chlorobenzylidene)-1,3-thiazolidine-2,4-dione; Homo sapiens [Piao 2014]
- benzylidene acetophenone (21.09% residual activity at 0.5 mM); Rattus norvegicus [Itoh 2008]
- Cibacron blue 3 G-A; Homo sapiens [Westbrook 1978]
- Cibacron blue 3 G-A (competitive inhibition vs. NADH, noncompetitive vs. 15-keto-prostaglandin E2); Homo sapiens [Jarabak 1982]
- ciglitazone; Homo sapiens [Piao 2014]
- dicoumarol (0.1 mM, 86% inhibition, cofactor NADPH, substrate 15-ketoprostaglandin E2); Bos taurus [Nikaido 1993]
- dicoumarol (0.1 mM, complete inhibition); Rattus norvegicus [Kitamura 1993]
- dicoumarol (11.45% residual activity at 0.1 mM); Rattus norvegicus [Itoh 2008]
- Disulfiram (0.1 mM, 61% inhibition, cofactor NADPH, substrate 15-ketoprostaglandin E2); Bos taurus [Nikaido 1993]
- indomethacin; Cavia porcellus [Hori 2006]
- indomethacin (0.1 mM, 95% inhibition); Rattus norvegicus [Kitamura 1993]
- indomethacin (0.1 mM, 97% inhibition, cofactor NADPH, substrate 15-ketoprostaglandin E2); Bos taurus [Nikaido 1993]
- indomethacin (14.22% residual activity at 0.1 mM); Rattus norvegicus [Itoh 2008]
- NADH (uncompetitive inhibition at high concentrations); Homo sapiens [Westbrook 1978]
- NADP+; Bos taurus [Hansen 1982, Hansen 1979]
- NADPH; Homo sapiens [Westbrook 1978]
- NADPH (competitive inhibition vs. NADH, noncompetitive vs. 15-keto-prostaglandin E2); Homo sapiens [Jarabak 1982]
- p-chloromercuribenzoate; Bos taurus, Homo sapiens [Hansen 1982]
- p-chloromercuribenzoate (0.0001 mM, 85% inhibition); Homo sapiens [Jarabak 1982, Westbrook 1978]
- p-chloromercuribenzoate (0.1 mM, 97% inhibition); Rattus norvegicus [Kitamura 1993]
- p-chloromercuribenzoate (0.1 mM, complete inhibition); Bos taurus [Hansen 1979]
- quercitrin (0.1 mM, 76% inhibition, cofactor NADPH, substrate 15-ketoprostaglandin E2); Bos taurus [Nikaido 1993]
- quercitrin (13.14% residual activity at 0.1 mM); Rattus norvegicus [Itoh 2008]
- quercitrin (95% inhibition); Rattus norvegicus [Kitamura 1993]
- thiazolidinedione; Homo sapiens [Piao 2014]

Ki:
- 0.00001 mM for NADPH; Homo sapiens [Jarabak 1982, Westbrook 1978]
- 0.0000125 mM for Cibacron Blue 3G-A; Homo sapiens [Jarabak 1982, Westbrook 1978]
- 0.079 mM for 13,14-dihydro-15-prostaglandin E2; Homo sapiens [Westbrook 1978]

IC50:
- 0.00002 mM for 5-(2-chloro-3-(cyclopentylmethoxy)benzylidene)-1,3-thiazolidine-2,4-dione (pH 75, 37°C, recombinant GST-tagged enzyme); Homo sapiens [Piao 2014]
- 0.000029 mM for 5-(2-chloro-3-(2-cyclohexylethoxy)benzylidene)thiazolidine-2,4-dione (pH 75, 37°C, recombinant GST-tagged enzyme); Homo sapiens [Piao 2014]
- 0.000045 mM for 5-(2-chloro-3-(3-phenylpropoxy)benzylidene)thiazolidine-2,4-dione (pH 75, 37°C, recombinant GST-tagged enzyme); Homo sapiens [Piao 2014]
- 0.000054 mM for 5-(2-chloro-3-(4-phenylbutoxy)benzylidene)thiazolidine-2,4-dione (pH 75, 37°C, recombinant GST-tagged enzyme); Homo sapiens [Piao 2014]
- 0.000058 mM for 5-(2-chloro-3-(cyclohexylmethoxy)benzylidene)thiazolidine-2,4-dione (pH 75, 37°C, recombinant GST-tagged enzyme); Homo sapiens [Piao 2014]
- 0.000059 mM for 5-(2-chloro-3-(3-cyclohexylpropoxy)benzylidene)thiazolidine-2,4-dione (pH 75, 37°C, recombinant GST-tagged enzyme); Homo sapiens [Piao 2014]
- 0.000095 mM for 5-(2-chloro-3-(4-cyclohexylbutoxy)benzylidene)thiazolidine-2,4-dione (pH 75, 37°C, recombinant GST-tagged enzyme); Homo sapiens [Piao 2014]
- 0.000122 mM for 5-(2-chloro-3-phenethoxybenzylidene)thiazolidine-2,4-dione (pH 75, 37°C, recombinant GST-tagged enzyme); Homo sapiens [Piao 2014]
- 0.00013 mM for 5-(2-chloro-3-((5-oxo-5,6,7,8-tetrahydronaphthalen-1-yl)oxy)benzylidene)-1,3-thiazolidine-2,4-dione (pH 75, 37°C, recombinant GST-tagged enzyme); Homo sapiens [Piao 2014]
- 0.00014 mM for 5-(2-chloro-3-((4-methylcyclohexyl)methoxy)benzylidene)-1,3-thiazolidine-2,4-dione (pH 75, 37°C, recombinant GST-tagged enzyme); Homo sapiens [Piao 2014]
- 0.00014 mM for 5-(2-chloro-3-(3-nitrophenoxy)benzylidene)-1,3-thiazolidine-2,4-dione (pH 75, 37°C, recombinant GST-tagged enzyme); Homo sapiens [Piao 2014]
- 0.00015 mM for 5-(2-chloro-3-(2-cyclopentylethoxy)benzylidene)-1,3-thiazolidine-2,4-dione (pH 75, 37°C, recombinant GST-tagged enzyme); Homo sapiens [Piao 2014]
- 0.00017 mM for 5-(2-chloro-3-(2-(propan-2-yloxy)ethoxy)benzylidene)-1,3-thiazolidine-2,4-dione (pH 75, 37°C, recombinant GST-tagged enzyme); Homo sapiens [Piao 2014]
- 0.000212 mM for 5-(2-chloro-3-(cyclohexyloxy)benzylidene)thiazolidine-2,4-dione (pH 75, 37°C, recombinant GST-tagged enzyme); Homo sapiens [Piao 2014]
- 0.00023 mM for 5-(2-chloro-3-(2-(cyclohexyloxy)ethoxy)benzylidene)-1,3-thiazolidine-2,4-dione (pH 75, 37°C, recombinant GST-tagged enzyme); Homo sapiens [Piao 2014]
- 0.000257 mM for 5-(3-(benzyloxy)-2-chlorobenzylidene)thiazolidine-2,4-dione (pH 75, 37°C, recombinant GST-tagged enzyme); Homo sapiens [Piao 2014]
- 0.00036 mM for 5-(2-chloro-3-(cyclobutylmethoxy)benzylidene)-1,3-thiazolidine-2,4-dione (pH 75, 37°C, recombinant GST-tagged enzyme); Homo sapiens [Piao 2014]
- 0.00109 mM for 5-(2-chloro-3-(2-(4-methyl-1,3-thiazolidin-5-yl)ethoxy)benzylidene)-1,3-thiazolidine-2,4-dione (pH 75, 37°C, recombinant GST-tagged enzyme); Homo sapiens [Piao 2014]
- 0.00258 mM for 5-(2-chloro-3-(cyclopentyloxy)benzylidene)-1,3-thiazolidine-2,4-dione (pH 75, 37°C, recombinant GST-tagged enzyme); Homo sapiens [Piao 2014]
- 0.00862 mM for 5-(3-(bicyclo[2.2.1]hept-2-ylmethoxy)-2-chlorobenzylidene)-1,3-thiazolidine-2,4-dione (pH 75, 37°C, recombinant GST-tagged enzyme); Homo sapiens [Piao 2014]
- 0.0103 mM for 5-(2-chloro-3-(2-(pyridin-2-yl)ethoxy)benzylidene)-1,3-thiazolidine-2,4-dione (pH 75, 37°C, recombinant GST-tagged enzyme); Homo sapiens [Piao 2014]
- 0.0117 mM for 5-(2-chloro-3-(4-nitrobenzyloxy)benzylidene)thiazolidine-2,4-dione (pH 75, 37°C, recombinant GST-tagged enzyme); Homo sapiens [Piao 2014]

KM:
- 0.000213 mM for 15-ketoprostaglandin F2alpha; Rattus norvegicus [Kitamura 1993]
- 0.001 mM for 15-ketoprostaglandin E1; Rattus norvegicus [Dick 2001]
- 0.0039 mM for 15-ketoprostaglandin E1; Homo sapiens [Jarabak 1982, Westbrook 1978]
- 0.005-0.009 mM for NADPH; Bos taurus [Hansen 1979]
- 0.0075 mM for 15-ketoprostaglandin A1; Homo sapiens [Jarabak 1982, Westbrook 1978]
- 0.0077 mM for 15-ketoprostaglandin E1; Sus scrofa [Ensor 1998]
- 0.0078 mM for 15-ketoprostaglandin E2 (in 100 mM phosphate buffer (pH 7.4), at 25°C); Rattus norvegicus [Itoh 2008]
- 0.008 mM for NADPH; Bos taurus [Hansen 1982]
- 0.0083 mM for 15-ketoprostaglandin E1 (recombinant enzyme); Sus scrofa [Ensor 1998]
- 0.0085 mM for 15-keto-prostaglandin E2; Cavia porcellus [Yamamoto 2001]
- 0.01 mM for 15-ketoprostaglandin E1 (human placenta); Homo sapiens [Hansen 1982]
- 0.01 mM for leukotriene B4 (recombinant enzyme); Sus scrofa [Ensor 1998]
- 0.0108 mM for 15-ketoprostaglandin F2alpha; Homo sapiens [Jarabak 1982, Westbrook 1978]
- 0.0112 mM for 15-ketoprostaglandin B1; Homo sapiens [Jarabak 1982, Westbrook 1978]
- 0.0123 mM for phenyl propenyl ketone (in 100 mM phosphate buffer (pH 7.4), at 25°C); Rattus norvegicus [Itoh 2008]
- 0.0127 mM for 15-ketoprostaglandin E2; Homo sapiens [Jarabak 1982, Westbrook 1978]
- 0.015 mM for NADPH; Sus scrofa [Ensor 1998]
- 0.016 mM for 3-nonen-2-one; Rattus norvegicus [Dick 2001]
- 0.016 mM for NADPH (recombinant enzyme); Sus scrofa [Ensor 1998]
- 0.0182 mM for 15-ketoprostaglandin E2 (recombinant enzyme); Sus scrofa [Ensor 1998]
- 0.019 mM for 15-ketoprostaglandin E2; Sus scrofa [Ensor 1998]
- 0.0277 mM for benzylidene acetone (in 100 mM phosphate buffer (pH 7.4), at 25°C); Rattus norvegicus [Itoh 2008]
- 0.03 mM for 15-ketoprostaglandin E1 (bovine lung); Bos taurus [Hansen 1982]
- 0.032 mM for NADH; Homo sapiens [Jarabak 1982, Westbrook 1978]
- 0.0344 mM for 15-ketoprostaglandin E1 (in 0.1 M Tris-HCl (pH 7.4), at 37°C); Mus musculus [Chou 2007]
- 0.039 mM for benzylidene acetone; Rattus norvegicus [Dick 2001]
- 0.04 mM for trans-2-decenal; Rattus norvegicus [Dick 2001]
- 0.046 mM for trans-2-nonenal; Rattus norvegicus [Dick 2001]
- 0.0496 mM for 15-ketoprostaglandin E2 (in 0.1 M Tris-HCl (pH 7.4), at 37°C); Mus musculus [Chou 2007]
- 0.0548 mM for NADH; Homo sapiens [Westbrook 1975]
- 0.0592 mM for 15-ketoprostaglandin F1alpha (in 0.1 M Tris-HCl (pH 7.4), at 37°C); Mus musculus [Chou 2007]
- 0.06 mM for trans-2-dodecenal; Rattus norvegicus [Dick 2001]
- 0.062 mM for 15-ketoprostaglandin E2; Bos taurus [Hansen 1982]
- 0.063 mM for nicotinamide hypoxanthine dinucleotide; Homo sapiens [Jarabak 1982]
- 0.063 mM for reduced nicotinamide hypoxanthine dinucleotide phosphate; Homo sapiens [Westbrook 1978]
- 0.07 mM for 15-ketoprostaglandin E2; Homo sapiens [Westbrook 1975]
- 0.075 mM for cinnamaldehyde; Rattus norvegicus [Dick 2001]
- 0.0791 mM for cinnamoylthiophene (in 100 mM phosphate buffer (pH 7.4), at 25°C); Rattus norvegicus [Itoh 2008]
- 0.088-0.094 mM for NADH; Bos taurus [Hansen 1979, Ensor 1998]
- 0.091 mM for NADH; Bos taurus [Hansen 1982]
- 0.093 mM for (5S,12R)-dihydroxy-(6E,8Z,10Z,14E)-eicosatetraenoic acid; Cavia porcellus [Yamamoto 2001]
- 0.0946 mM for NADPH (in 0.1 M Tris-HCl (pH 7.4), at 37°C); Mus musculus [Chou 2007]
- 0.1088 mM for 15-ketoprostaglandin F2alpha (in 0.1 M Tris-HCl (pH 7.4), at 37°C); Mus musculus [Chou 2007]
- 0.11 mM for ethylvinylketone; Rattus norvegicus [Dick 2001]
- 0.12 mM for 4-hydroxy-2-nonenal; Rattus norvegicus [Dick 2001]
- 0.1289 mM for Methyl vinyl ketone (in 100 mM phosphate buffer (pH 7.4), at 25°C); Rattus norvegicus [Itoh 2008]
- 0.1399 mM for benzylidene acetonphenone (in 100 mM phosphate buffer (pH 7.4), at 25°C); Rattus norvegicus [Itoh 2008]
- 0.15 mM for acrolein; Rattus norvegicus [Dick 2001]
- 0.153 mM for NADH; Sus scrofa [Ensor 1998]
- 0.16 mM for NADH (recombinant enzyme); Sus scrofa [Ensor 1998]
- 0.18 mM for chalcone; Rattus norvegicus [Dick 2001]
- 0.184 mM for 15-ketoprostaglandin F1alpha; Bos taurus [Hansen 1982]
- 0.21 mM for 4-hydroxy-2-hexenal; Rattus norvegicus [Dick 2001]
- 0.258 mM for 6,15-diketo-prostaglandin F1alpha; Bos taurus [Hansen 1982]
- 0.36 mM for trans-2-octenal; Rattus norvegicus [Dick 2001]
- 0.41 mM for trans,trans-2,4-nonadienal; Rattus norvegicus [Dick 2001]
- 0.461 mM for 4-hydroxy-2-nonenal (in 100 mM phosphate buffer (pH 7.4), at 25°C); Rattus norvegicus [Itoh 2008]
- 0.49 mM for 3-penten-2-one; Rattus norvegicus [Dick 2001]
- 0.58 mM for methylvinylketone; Rattus norvegicus [Dick 2001]
- 1 mM for trans-2-hexenal; Rattus norvegicus [Dick 2001]
- 1.426 mM for cinnamaldehyde (in 100 mM phosphate buffer (pH 7.4), at 25°C); Rattus norvegicus [Itoh 2008]
- 1.7 mM for alpha-methylcinnamaldehyde; Rattus norvegicus [Dick 2001]
- 2.194 mM for trans-2-hexenal (in 100 mM phosphate buffer (pH 7.4), at 25°C); Rattus norvegicus [Itoh 2008]
- 2.4 mM for trans-2-pentenal; Rattus norvegicus [Dick 2001]
- 3.9 mM for crotonaldehyde; Rattus norvegicus [Dick 2001]

References:
[Hansen 1982] Hansen, H.S. Purification and assay of 15-ketoprostaglandin delta 13-reductase from bovine lung (1982), Methods Enzymol., 86, 156-167.
[Jarabak 1982] Jarabak, J. Isolation and properties of a 15-ketoprostaglandin delta 13-reductase from human placenta (1982), Methods Enzymol., 86, 163-167.
[Westbrook 1975] Westbrook, C.; Jarabak, J. Purification and partial characterization of an NADH-linked delta13-15-ketoprostaglandin reductase from human placenta (1975), Biochem. Biophys. Res. Commun., 66, 541-546.
[Hansen 1979] Hansen, H.S. Purification and characterization of a 15-ketoprostaglandin delta 13-reductase from bovine lung (1979), Biochim. Biophys. Acta, 574, 136-145.
[Westbrook 1978] Westbrook, C.; Jarabak, J. 15-Ketoprostaglandin delta13 reductase from human placenta: purification, kinetics, and inhibitor binding (1978), Arch. Biochem. Biophys., 185, 429-442.
[Nikaido 1993] Nikaido, H.; Moriishi, M.; Mishima, H.K.; Kitamura, S.; Tatsumi, K. 15-Ketoprostaglandin delta 13-reductase activity in bovine ocular tissues (1993), Curr. Eye Res., 12, 17-22.
[Kitamura 1993] Kitamura, S.; Katsura, H.; Tatsumi, K. Purification of a 15-ketoprostaglandin DELTA13-reductase from rat liver and its ability to reduce the double bond of xenobiotics (1993), Biochem. Mol. Biol. Int., 30, 839-847.
[Ensor 1998] Ensor, C.M.; Zhang, H.; Tai, H.H. Purification, cDNA cloning and expression of 15-oxoprostaglandin 13-reductase from pig lung (1998), Biochem. J., 330, 103-108.
[Clish 2000] Clish, C.B.; Levy, B.D.; Chiang, N.; Tai, H.H.; Serhan, C.N. Oxidoreductases in lipoxin A4 metabolic inactivation: a novel role for 15-oxoprostaglandin 13-reductase/leukotriene B4 12-hydroxydehydrogenase in inflammation (2000), J. Biol. Chem., 275, 25372-25380.
[Yamamoto 2001] Yamamoto, T.; Yokomizo, T.; Nakao, A.; Izumi, T.; Shimizu, T. Immunohistochemical localization of guinea-pig leukotriene B4 12-hydroxydehydrogenase/15-ketoprostaglandin 13-reductase (2001), Eur. J. Biochem., 268, 6105-6113.
[Dick 2001] Dick, R.A.; Kwak, M.K.; Sutter, T.R.; Kensler, T.W. Antioxidative function and substrate specificity of NAD(P)H-dependent alkenal/one oxidoreductase. A new role for leukotriene B4 12-hydroxydehydrogenase/15-oxoprostaglandin 13-reductase (2001), J. Biol. Chem., 276, 40803-40810.
[Hori 2004] Hori, T.; Yokomizo, T.; Ago, H.; Sugahara, M.; Ueno, G.; Yamamoto, M.; Kumasaka, T.; Shimizu, T.; Miyano, M. Structural basis of leukotriene B4 12-hydroxydehydrogenase/15-oxo-prostaglandin 13-reductase catalytic mechanism and a possible Src homology 3 domain binding loop (2004), J. Biol. Chem., 279, 22615-22623.
[Hori 2006] Hori, T.; Ishijima, J.; Yokomizo, T.; Ago, H.; Shimizu, T.; Miyano, M. Crystal structure of anti-configuration of indomethacin and leukotriene B4 12-hydroxydehydrogenase/15-oxo-prostaglandin 13-reductase complex reveals the structural basis of broad spectrum indomethacin efficacy (2006), J. Biochem., 140, 457-466.
[Chou 2007] Chou, W.L.; Chuang, L.M.; Chou, C.C.; Wang, A.H.; Lawson, J.A.; FitzGerald, G.A.; Chang, Z.F. Identification of a novel prostaglandin reductase reveals the involvement of prostaglandin E2 catabolism in regulation of peroxisome proliferator-activated receptor gamma activation (2007), J. Biol. Chem., 282, 18162-18172.
[Itoh 2008] Itoh, K.; Yamamoto, K.; Adachi, M.; Kosaka, T.; Tanaka, Y. Leukotriene B4 12-hydroxydehydrogenase/15-ketoprostaglandin DELTA13-reductase (LTB4 12-HD/PGR) responsible for the reduction of a double-bond of the alpha,beta-unsaturated ketone of an aryl propionic acid non-steroidal anti-inflammatory agent CS-670 (2008), Xenobiotica, 38, 249-263.
[Zhao 2010] Zhao, Y.; Weng, C.C.; Tong, M.; Wei, J.; Tai, H.H. Restoration of leukotriene B(4)-12-hydroxydehydrogenase/15-oxo-prostaglandin 13-reductase (LTBDH/PGR) expression inhibits lung cancer growth in vitro and in vivo (2010), Lung Cancer, 68, 161-169.
[Mesa 2015] Mesa, J.; Alsina, C.; Oppermann, U.; Pares, X.; Farres, J.; Porte, S. Human prostaglandin reductase 1 (PGR1) Substrate specificity, inhibitor analysis and site-directed mutagenesis (2015), Chem. Biol. Interact., 234, 105-113 .
[Piao 2014] Piao, Y.; Wu, Y.; Seo, S.; Lim, S.; Cho, H. Wound healing effects of new 15-hydroxyprostaglandin dehydrogenase inhibitors (2014), Prostaglandins Leukot. Essent. Fatty Acids, 91, 325-332 .